EC 2.7.1.184: sulfofructose kinase

Reaction catalysed:
- 6-deoxy-6-sulfo-D-fructose + ATP = 6-deoxy-6-sulfo-D-fructose 1-phosphate + ADP + H(+)
Comments:
- The enzyme, characterized from the bacterium Escherichia coli, is involved in the degradation pathway of sulfoquinovose, the polar headgroup of sulfolipids found in the photosynthetic membranes of all higher plants, mosses, ferns, algae, and most photosynthetic bacteria, as well as the surface layer of some archaea.
Class: Transferases (EC 2.-.-.-) > Transferring phosphorus-containing groups (EC 2.7.-.-) > Phosphotransferases with an alcohol group as acceptor (EC 2.7.1.-)
Rhea reactions: 6-deoxy-6-sulfo-D-fructose + ATP = 6-deoxy-6-sulfo-D-fructose 1-phosphate + ADP + H(+) (RHEA:40443)
Cofactors recorded on its proteins: Mg(2+) (1)

Swiss-Prot proteins (2 in 2 organisms):
- Alkalicoccus urumqiensis (Bacillus urumqiensis): sqiK (A0A2P6MHT4)
- Escherichia coli (strain K12): yihV (P32143)
